Haus2 (MGI:MGI:1913546)
GO-CAM causal activity model. Organism: Mus musculus.

Annotated activities:
- Haus2 has no recorded molecular function [no data found: GO_REF:0000015]
Other statements:
- Haus2 (located in spindle microtubule) [direct assay: PMID 24421324]